Text mining of the figure suggests these Homo sapiens genes: COL10A1, DDR2, CDH2, CDH1, METTL3

Caption: COL10A1 activates signaling pathways and regulates gene expression. (A) COL10A1 activates the FAK signaling pathway. (B) COL10A1 regulates gene expression via epitranscriptomic mechanisms. (C) COL10A1 regulates the MAPK-related pathway. COL10A1 activates phosphorylated MEK and ERK molecules by binding to DDR2 and subsequently activates a cascade reaction. The figure was generated using Figdraw. CAFs, cancer-associated fibroblasts; COL10A1, collagen type X α1 chain; DDR2, discoidin domain receptor tyrosine kinase 2; EMT, epithelial-mesenchymal transition; FAK, focal adhesion kinase; m6A, N6-methyladenosine; me, methylation; METTL3, methyltransferase-like 3; p, phosphorylation; SAH, S-adenosylhomocysteine; SAM, S-adenosylmethionine
Paper: Oncogenic mechanisms of COL10A1 in cancer and clinical challenges (Review). Qiang Yi, et al. Oncol Rep. 2024 Dec;52(6). PMC11487528, F3
Pathway figure: COL10A1 activates signaling pathways and regulates gene expression
